MNXR165077: 3-oxoadipate cleavage enzyme

Reaction: acetyl-CoA + 3-oxoadipate = succinyl-CoA + acetoacetate
Mass and charge balanced.
EC numbers: 2.3.1.318 (3-oxoadipate:acetyl-CoA acetyltransferase); 2.3.1.M83

The same reaction in each source database:
- MetaCyc RXN-20775 (3-oxoadipate cleavage enzyme): acetyl-CoA + 3-oxoadipate => succinyl-CoA + acetoacetate
- Rhea 79651: 3-oxoadipate + acetyl-CoA = acetoacetate + succinyl-CoA
